EC 3.5.1.99: fatty acid amide hydrolase (BRENDA) (part 5 of 7)
Reaction: anandamide + H2O = arachidonic acid + ethanolamine

Bouskila, J.; Burke, M.W.; Zabouri, N.; Casanova, C.; Ptito, M.; Bouchard, J.F. Expression and localization of the cannabinoid receptor type 1 and the enzyme fatty acid amide hydrolase in the retina of vervet monkeys (2012), Neuroscience, 202, 117-130.
Organisms: Chlorocebus sabaeus
Source tissue: determination of the expression patterns of the cannabinoid receptor type 1 and the fatty acid amide hydrolase in the nervous system, triple-labeling immunofluorescence and confocal microscopy analysis, overview. Neither CB1R nor FAAH are found in the retinal glia, the Müller cells; retina; retina (expression of cannabinoid receptor type 1 and fatty acid amide hydrolase throughout the retina, from the foveal pit to the far periphery, and are present in the photoreceptor, outer plexiform, inner nuclear, inner plexiform, and retinal ganglion cell layers, most prominent CB1R and FAAH expression in cone synaptic terminals and in the ganglion cell layer)
Names used: FAAH

Min, X.; Thibault, S.T.; Porter, A.C.; Gustin, D.J.; Carlson, T.J.; Xu, H.; Lindstrom, M.; Xu, G.; Uyeda, C.; Ma, Z.; Li, Y.; Kayser, F.; Walker, N.P.; Wang, Z. Discovery and molecular basis of potent noncovalent inhibitors of fatty acid amide hydrolase (FAAH) (2011), Proc. Natl. Acad. Sci. USA, 108, 7379-7384.
Organisms: Homo sapiens, Rattus norvegicus
Protein: FAAH (O00519) [Homo sapiens]; Faah (P97612) [Rattus norvegicus]
Inhibitors (-): 1-[(3S)-1-[4-(1-benzofuran-2-yl)pyrimidin-2-yl]piperidin-3-yl]-3-ethyl-1,3-dihydro-2H-benzimidazol-2-one (the compound belongs to the ketobenzimidazoles, though containing a carbonyl moiety, that do not covalently modify Ser241. These inhibitors achieve potent inhibition of FAAH activity primarily from shape complementarity to the active site and through numerous hydrophobic interactions exhibiting excellent selectivity and good pharmacokinetic properties, nonmechanism-based inhibition) [Homo sapiens]; 1-[(3S)-1-[4-(1-benzofuran-2-yl)pyrimidin-2-yl]piperidin-3-yl]-3-ethyl-1,3-dihydro-2H-benzimidazol-2-one (the compound belongs to the ketobenzimidazoles, though containing a carbonyl moiety, that do not covalently modify Ser241. These inhibitors achieve potent inhibition of FAAH activity primarily from shape complementarity to the active site and through numerous hydrophobic interactions exhibiting excellent selectivity and good pharmacokinetic properties, nonmechanism-based inhibition. Pharmacokinetic parameters and selectivity 2, overview) [Rattus norvegicus]; 6-bromo-N-(2-fluorophenyl)-1'H,4H-spiro[1,3-benzodioxine-2,4'-piperidine]-1'-carboxamide (an irreversible covalent inhibitor, binding structure, overview) [Homo sapiens, Rattus norvegicus]; OL-135 (7-phenyl-1-[5-(pyridin-2-yl)-1,3-oxazol-2-yl]heptan-1-one) [Homo sapiens, Rattus norvegicus]; URB597 [Homo sapiens, Rattus norvegicus]
IC50: 0.000003 mM for URB597 (pH and temperature not specified in the publication) [Rattus norvegicus]; 0.000004 mM for URB597 (pH and temperature not specified in the publication) [Homo sapiens]; 0.000005 mM for 6-bromo-N-(2-fluorophenyl)-1'H,4H-spiro[1,3-benzodioxine-2,4'-piperidine]-1'-carboxamide (pH and temperature not specified in the publication) [Homo sapiens]; 0.000016 mM for OL-135 (pH and temperature not specified in the publication) [Homo sapiens]; 0.000025 mM for OL-135 (pH and temperature not specified in the publication) [Rattus norvegicus]; 0.000028 mM for 1-[(3S)-1-[4-(1-benzofuran-2-yl)pyrimidin-2-yl]piperidin-3-yl]-3-ethyl-1,3-dihydro-2H-benzimidazol-2-one (pH and temperature not specified in the publication) [Homo sapiens]; 0.000036 mM for 6-bromo-N-(2-fluorophenyl)-1'H,4H-spiro[1,3-benzodioxine-2,4'-piperidine]-1'-carboxamide (pH and temperature not specified in the publication) [Rattus norvegicus]; 0.0001 mM for 1-[(3S)-1-[4-(1-benzofuran-2-yl)pyrimidin-2-yl]piperidin-3-yl]-3-ethyl-1,3-dihydro-2H-benzimidazol-2-one (pH and temperature not specified in the publication) [Rattus norvegicus]
Function: evolution (fatty acid amide hydrolase is an amidase-signature family member) [Rattus norvegicus, Homo sapiens]; catalytic triad is formed by Ser241-Ser217-Lys142 [Homo sapiens]; the active site is located in the center cavity defined by an atypical Ser-Ser-Lys catalytic triad which comprises the catalytic nucleophile residue Ser241 along with residues Ser217 and Lys142 [Rattus norvegicus]
Localisation: membrane (integral membrane protein) [Rattus norvegicus, Homo sapiens]
Subunits: three major cavities in the active site are the membrane access channel, the acyl-chain binding pocket, and the cytosolic port, overview. The core structure of the FAAH monomer adopts an alpha/beta fold with a twisted 11-strand beta-sheet in the center and 24 alpha-helices surrounding the sheet [Rattus norvegicus, Homo sapiens]
Crystal structure: purified recombinant His-tagged apo FAAH, hanging drop vapor diffusion method, X-ray diffraction structure determination and analysis at 2.9 A resolution, molecular replacement [Rattus norvegicus, Homo sapiens]
Cloning: expression of His-tagged FAAH in Escherichia coli strain [Rattus norvegicus, Homo sapiens]
Purification: recombinant His-tagged FAAH from Escherichia coli strain by nickel affinity chromatography [Rattus norvegicus, Homo sapiens]
Names used: FAAH [Rattus norvegicus, Homo sapiens]

Kono, M.; Matsumoto, T.; Imaeda, T.; Kawamura, T.; Fujimoto, S.; Kosugi, Y.; Odani, T.; Shimizu, Y.; Matsui, H.; Shimojo, M.; Kori, M. Design, synthesis, and biological evaluation of a series of piperazine ureas as fatty acid amide hydrolase inhibitors (2014), Bioorg. Med. Chem., 22, 1468-1478.
Organisms: Homo sapiens, Rattus norvegicus, Rattus norvegicus Sprague-Dawley
Protein: FAAH (O00519) [Homo sapiens]; Faah (P97612) [Rattus norvegicus, Rattus norvegicus Sprague-Dawley]
Natural substrates and products: anandamide + H2O -> ethanolamine + arachidonic acid [Rattus norvegicus, Homo sapiens, Rattus norvegicus Sprague-Dawley]
Inhibitors (-): 2-(methylamino)-2-oxoethyl [2-[1-(6-methylpyridin-2-yl)piperidin-4-yl]ethyl]carbamate [Homo sapiens, Rattus norvegicus]; 3'-carbamoylbiphenyl-3-yl cyclohexylcarbamate [Rattus norvegicus]; 4-(3-phenyl-1,2,4-thiadiazol-5-yl)-N-(pyridazin-3-yl)piperazine-1-carboxamide [Homo sapiens, Rattus norvegicus]; 4-[2-(2,4-difluorophenyl)pyridin-4-yl]-N-(pyridazin-3-yl)piperazine-1-carboxamide [Homo sapiens, Rattus norvegicus]; 4-[2-(2,4-difluorophenyl)pyrimidin-4-yl]-N-(pyridazin-3-yl)piperazine-1-carboxamide [Homo sapiens, Rattus norvegicus]; 4-[3-(4-chlorophenoxy)benzyl]-N-(pyridin-3-yl)piperazine-1-carboxamide [Homo sapiens, Rattus norvegicus]; 4-[4-(2,3-difluorophenyl)pyrimidin-2-yl]-N-(pyridazin-3-yl)piperazine-1-carboxamide [Homo sapiens, Rattus norvegicus]; 4-[4-(2,4-difluorophenyl)-1,3-thiazol-2-yl]-N-(3,4-dimethyl-1,2-oxazol-5-yl)piperazine-1-carboxamide [Homo sapiens, Rattus norvegicus]; 4-[4-(2,4-difluorophenyl)pyridin-2-yl]-N-(pyridazin-3-yl)piperazine-1-carboxamide [Homo sapiens, Rattus norvegicus]; 4-[4-(2,4-difluorophenyl)pyrimidin-2-yl]-N-(pyridazin-3-yl)piperazine-1-carboxamide [Homo sapiens, Rattus norvegicus]; 4-[4-(2,5-difluorophenyl)pyrimidin-2-yl]-N-(pyridazin-3-yl)piperazine-1-carboxamide [Homo sapiens, Rattus norvegicus]; 4-[4-(3,4-difluorophenyl)pyrimidin-2-yl]-N-(pyridazin-3-yl)piperazine-1-carboxamide (analgesic effect of 21d in rat inflammatory pain model, overview) [Homo sapiens]; 4-[4-(3,4-difluorophenyl)pyrimidin-2-yl]-N-(pyridazin-3-yl)piperazine-1-carboxamide [Rattus norvegicus]; 4-[4-(3,5-difluorophenyl)pyrimidin-2-yl]-N-(pyridazin-3-yl)piperazine-1-carboxamide [Homo sapiens, Rattus norvegicus]; 4-[6-(2,4-difluorophenyl)pyridin-2-yl]-N-(pyridazin-3-yl)piperazine-1-carboxamide [Homo sapiens, Rattus norvegicus]; 4-[6-(2,4-difluorophenyl)pyrimidin-4-yl]-N-(pyridazin-3-yl)piperazine-1-carboxamide [Homo sapiens, Rattus norvegicus]; 7-phenyl-1-[5-(pyridin-2-yl)-1,3-oxazol-2-yl]heptan-1-one [Homo sapiens, Rattus norvegicus]; design, synthesis, and biological evaluation of a series of piperazine ureas as fatty acid amide hydrolase inhibitors, overview [Homo sapiens, Rattus norvegicus]; N-(3,4-dimethyl-1,2-oxazol-5-yl)-4-(3-phenyl-1,2,4-thiadiazol-5-yl)piperazine-1-carboxamide [Homo sapiens, Rattus norvegicus]; N-(pyridazin-3-yl)-4-(3-[[5-(trifluoromethyl)pyridin-2-yl]oxy]benzylidene)piperidine-1-carboxamide [Homo sapiens, Rattus norvegicus]; N-phenyl-4-(3-phenyl-1,2,4-thiadiazol-5-yl)piperazine-1-carboxamide [Homo sapiens, Rattus norvegicus]
IC50: 0.000000025 mM for 4-[4-(2,5-difluorophenyl)pyrimidin-2-yl]-N-(pyridazin-3-yl)piperazine-1-carboxamide (pH 9.0, 37°C) [Homo sapiens]; 0.000000072 mM for 4-[4-(2,3-difluorophenyl)pyrimidin-2-yl]-N-(pyridazin-3-yl)piperazine-1-carboxamide (pH 9.0, 37°C) [Homo sapiens]; 0.00000017 mM for 4-[4-(2,5-difluorophenyl)pyrimidin-2-yl]-N-(pyridazin-3-yl)piperazine-1-carboxamide (pH 9.0, 37°C) [Rattus norvegicus]; 0.00000028 mM for 4-[4-(3,4-difluorophenyl)pyrimidin-2-yl]-N-(pyridazin-3-yl)piperazine-1-carboxamide (pH 9.0, 37°C) [Rattus norvegicus]; 0.00000034 mM for 4-[4-(3,5-difluorophenyl)pyrimidin-2-yl]-N-(pyridazin-3-yl)piperazine-1-carboxamide (pH 9.0, 37°C) [Rattus norvegicus]; 0.00000043 mM for 4-[4-(2,4-difluorophenyl)-1,3-thiazol-2-yl]-N-(3,4-dimethyl-1,2-oxazol-5-yl)piperazine-1-carboxamide (pH 9.0, 37°C) [Homo sapiens]; 0.00000043 mM for 4-[4-(2,4-difluorophenyl)pyrimidin-2-yl]-N-(pyridazin-3-yl)piperazine-1-carboxamide (pH 9.0, 37°C) [Rattus norvegicus]; 0.00000046 mM for 4-[4-(2,4-difluorophenyl)-1,3-thiazol-2-yl]-N-(3,4-dimethyl-1,2-oxazol-5-yl)piperazine-1-carboxamide (pH 9.0, 37°C) [Rattus norvegicus]; 0.00000072 mM for 4-[4-(3,4-difluorophenyl)pyrimidin-2-yl]-N-(pyridazin-3-yl)piperazine-1-carboxamide (pH 9.0, 37°C) [Homo sapiens]; 0.0000008 mM for 4-[4-(3,5-difluorophenyl)pyrimidin-2-yl]-N-(pyridazin-3-yl)piperazine-1-carboxamide (pH 9.0, 37°C) [Homo sapiens]; 0.0000011 mM for 4-[4-(2,4-difluorophenyl)pyrimidin-2-yl]-N-(pyridazin-3-yl)piperazine-1-carboxamide (pH 9.0, 37°C) [Homo sapiens]; 0.0000012 mM for 4-[4-(2,3-difluorophenyl)pyrimidin-2-yl]-N-(pyridazin-3-yl)piperazine-1-carboxamide (pH 9.0, 37°C) [Rattus norvegicus]; 0.0000012 mM for N-phenyl-4-(3-phenyl-1,2,4-thiadiazol-5-yl)piperazine-1-carboxamide (pH 9.0, 37°C) [Rattus norvegicus]; 0.0000013 mM for N-(3,4-dimethyl-1,2-oxazol-5-yl)-4-(3-phenyl-1,2,4-thiadiazol-5-yl)piperazine-1-carboxamide (pH 9.0, 37°C) [Rattus norvegicus]; 0.0000015 mM for 4-[6-(2,4-difluorophenyl)pyrimidin-4-yl]-N-(pyridazin-3-yl)piperazine-1-carboxamide (pH 9.0, 37°C) [Homo sapiens]; 0.0000017 mM for 4-[6-(2,4-difluorophenyl)pyrimidin-4-yl]-N-(pyridazin-3-yl)piperazine-1-carboxamide (pH 9.0, 37°C) [Rattus norvegicus]; 0.0000017 mM for N-(3,4-dimethyl-1,2-oxazol-5-yl)-4-(3-phenyl-1,2,4-thiadiazol-5-yl)piperazine-1-carboxamide (pH 9.0, 37°C) [Homo sapiens]; 0.0000022 mM for 4-[4-(2,4-difluorophenyl)pyridin-2-yl]-N-(pyridazin-3-yl)piperazine-1-carboxamide (pH 9.0, 37°C) [Homo sapiens]; 0.0000029 mM for 4-(3-phenyl-1,2,4-thiadiazol-5-yl)-N-(pyridazin-3-yl)piperazine-1-carboxamide (pH 9.0, 37°C) [Homo sapiens]; 0.0000033 mM for 4-(3-phenyl-1,2,4-thiadiazol-5-yl)-N-(pyridazin-3-yl)piperazine-1-carboxamide (pH 9.0, 37°C) [Rattus norvegicus]; 0.0000043 mM for 4-[4-(2,4-difluorophenyl)pyridin-2-yl]-N-(pyridazin-3-yl)piperazine-1-carboxamide (pH 9.0, 37°C) [Rattus norvegicus]; 0.000011 mM for N-phenyl-4-(3-phenyl-1,2,4-thiadiazol-5-yl)piperazine-1-carboxamide (pH 9.0, 37°C) [Homo sapiens]; 0.000012 mM for 4-[2-(2,4-difluorophenyl)pyridin-4-yl]-N-(pyridazin-3-yl)piperazine-1-carboxamide (pH 9.0, 37°C) [Rattus norvegicus]; 0.000013 mM for 4-[6-(2,4-difluorophenyl)pyridin-2-yl]-N-(pyridazin-3-yl)piperazine-1-carboxamide (pH 9.0, 37°C) [Rattus norvegicus]; 0.000023 mM for 4-[2-(2,4-difluorophenyl)pyrimidin-4-yl]-N-(pyridazin-3-yl)piperazine-1-carboxamide (pH 9.0, 37°C) [Homo sapiens]; 0.000028 mM for 4-[2-(2,4-difluorophenyl)pyridin-4-yl]-N-(pyridazin-3-yl)piperazine-1-carboxamide (pH 9.0, 37°C) [Homo sapiens]; 0.000034 mM for 4-[2-(2,4-difluorophenyl)pyrimidin-4-yl]-N-(pyridazin-3-yl)piperazine-1-carboxamide (pH 9.0, 37°C) [Rattus norvegicus]; 0.000036 mM for 4-[6-(2,4-difluorophenyl)pyridin-2-yl]-N-(pyridazin-3-yl)piperazine-1-carboxamide (pH 9.0, 37°C) [Homo sapiens]; 0.000074 mM for 4-[4-(2,4-difluorophenyl)pyridin-2-yl]-N-(pyridazin-3-yl)piperazine-1-carboxamide (pH 9.0, 37°C) [Rattus norvegicus]; 0.00014 mM for 4-[4-(2,4-difluorophenyl)pyridin-2-yl]-N-(pyridazin-3-yl)piperazine-1-carboxamide (pH 9.0, 37°C) [Homo sapiens]
pH optimum: 9 (assay at) [Rattus norvegicus, Homo sapiens]
Temperature optimum: 37 °C (assay at) [Rattus norvegicus, Homo sapiens]
Cloning: cloning from a human brain library as cDNA library, recombinant stable expression in CHO-K1 cells [Homo sapiens]
Names used: FAAH [Rattus norvegicus, Homo sapiens]

Duncan, K.K.; Otrubova, K.; Boger, D.L. alpa-Ketoheterocycle inhibitors of fatty acid amide hydrolase: exploration of conformational constraints in the acyl side chain (2014), Bioorg. Med. Chem., 22, 2763-2770.
Organisms: Rattus norvegicus
Protein: Faah (P97612)
Natural substrates and products: oleamide + H2O -> oleic acid + NH3
Inhibitors (-): (5-iodo-1,3-oxazol-2-yl)[(3R)-7-phenoxy-3,4-dihydro-2H-chromen-3-yl]methanone; (5-iodo-1,3-oxazol-2-yl)[(3S)-7-phenoxy-3,4-dihydro-2H-chromen-3-yl]methanone; 1,3-oxazol-2-yl[(2R)-6-phenoxy-3,4-dihydro-2H-chromen-2-yl]methanone; 1,3-oxazol-2-yl[(2S)-6-phenoxy-3,4-dihydro-2H-chromen-2-yl]methanone; 1,3-oxazol-2-yl[(3R)-7-phenoxy-3,4-dihydro-2H-chromen-3-yl]methanone; 1,3-oxazol-2-yl[(3R)-7-phenyl-3,4-dihydro-2H-chromen-3-yl]methanone; 1,3-oxazol-2-yl[(3S)-7-phenoxy-3,4-dihydro-2H-chromen-3-yl]methanone; 1,3-oxazol-2-yl[(3S)-7-phenyl-3,4-dihydro-2H-chromen-3-yl]methanone; 7-phenyl-1-[5-(pyridin-2-yl)-1,3-oxazol-2-yl]heptan-1-one (i.e. OL-135, the enzyme inhibitor exhibits antinociceptive and anti-inflammatory activity and increases levels of anandamide in vivo); methyl 6-(2-[[(2R)-6-phenoxy-3,4-dihydro-2H-chromen-2-yl]carbonyl]-1,3-oxazol-5-yl)pyridine-2-carboxylate; methyl 6-(2-[[(2S)-6-phenoxy-3,4-dihydro-2H-chromen-2-yl]carbonyl]-1,3-oxazol-5-yl)pyridine-2-carboxylate; methyl 6-(2-[[(3R)-7-phenoxy-3,4-dihydro-2H-chromen-3-yl]carbonyl]-1,3-oxazol-5-yl)pyridine-2-carboxylate; methyl 6-(2-[[(3S)-7-phenoxy-3,4-dihydro-2H-chromen-3-yl]carbonyl]-1,3-oxazol-5-yl)pyridine-2-carboxylate; design and synthesis of 2-oxoheterocycle inhibitors of fatty acid amide hydrolase, a 6-phenoxychroman-2-yl-2-ketooxazole series, and a 7-arylchroman-3-yl-2-ketooxazole series. Evaluation and role of conformational constraintsin the acyl side chain, overview; [(2R)-6-phenoxy-3,4-dihydro-2H-chromen-2-yl][5-(pyridin-2-yl)-1,3-oxazol-2-yl]methanone; [(2S)-6-phenoxy-3,4-dihydro-2H-chromen-2-yl][5-(pyridin-2-yl)-1,3-oxazol-2-yl]methanone; [(3R)-7-(benzyloxy)-3,4-dihydro-2H-chromen-3-yl](1,3-oxazol-2-yl)methanone; [(3R)-7-(benzyloxy)-3,4-dihydro-2H-chromen-3-yl][5-(pyridin-2-yl)-1,3-oxazol-2-yl]methanone; [(3R)-7-phenoxy-3,4-dihydro-2H-chromen-3-yl][5-(pyridin-2-yl)-1,3-oxazol-2-yl]methanone; [(3R)-7-phenyl-3,4-dihydro-2H-chromen-3-yl][5-(pyridin-2-yl)-1,3-oxazol-2-yl]methanone; [(3S)-7-(benzyloxy)-3,4-dihydro-2H-chromen-3-yl](1,3-oxazol-2-yl)methanone; [(3S)-7-(benzyloxy)-3,4-dihydro-2H-chromen-3-yl][5-(pyridin-2-yl)-1,3-oxazol-2-yl]methanone; [(3S)-7-phenoxy-3,4-dihydro-2H-chromen-3-yl][5-(pyridin-2-yl)-1,3-oxazol-2-yl]methanone; [(3S)-7-phenyl-3,4-dihydro-2H-chromen-3-yl][5-(pyridin-2-yl)-1,3-oxazol-2-yl]methanone
Ki: 0.0000047 mM for 7-phenyl-1-[5-(pyridin-2-yl)-1,3-oxazol-2-yl]heptan-1-one (pH 9.0, 22°C)
IC50: 0.00005 mM for [(2S)-6-phenoxy-3,4-dihydro-2H-chromen-2-yl][5-(pyridin-2-yl)-1,3-oxazol-2-yl]methanone (pH 9.0, 22°C); 0.00007 mM for [(2R)-6-phenoxy-3,4-dihydro-2H-chromen-2-yl][5-(pyridin-2-yl)-1,3-oxazol-2-yl]methanone (pH 9.0, 22°C); 0.00009 mM for [(3R)-7-phenoxy-3,4-dihydro-2H-chromen-3-yl][5-(pyridin-2-yl)-1,3-oxazol-2-yl]methanone (pH 9.0, 22°C); 0.00046 mM for [(3S)-7-phenoxy-3,4-dihydro-2H-chromen-3-yl][5-(pyridin-2-yl)-1,3-oxazol-2-yl]methanone (pH 9.0, 22°C)
pH optimum: 9 (assay at)
Temperature optimum: 22 °C (assay at room temperature)
Cloning: recombinant expression in Escherichia coli
Names used: FAAH

Korhonen, J.; Kuusisto, A.; van Bruchem, J.; Patel, J.Z.; Laitinen, T.; Navia-Paldanius, D.; Laitinen, J.T.; Savinainen, J.R.; Parkkari, T.; Nevalainen, T.J. Piperazine and piperidine carboxamides and carbamates as inhibitors of fatty acid amide hydrolase (FAAH) and monoacylglycerol lipase (MAGL) (2014), Bioorg. Med. Chem., 22, 6694-6705.
Organisms: Homo sapiens
Protein: FAAH (O00519)
Natural substrates and products: FAAH is the primary N-arachidonoylethanolamine-degrading enzyme, but it is also capable of hydrolyzing other bioactive N-acylethanolamines, such as N-palmitoylethanolamine, N-oleoylethanolamine and the sleep-inducing lipid oleamide; N-arachidonoylethanolamine + H2O -> arachidonic acid + ethanolamine; N-oleoylethanolamine + H2O -> oleic acid + ethanolamine; N-palmitoylethanolamine + H2O -> palmitic acid + ethanolamine; oleamide + H2O -> oleic acid + NH3
Inhibitors (-): (1H-benzo[d][1,2,3]triazol-1-yl)(4-(3-phenoxybenzyl)-piperazin-1-yl)-methanone; (1H-benzo[d][1,2,3]triazol-1-yl)(4-(4-phenoxybenzyl)-piperazin-1-yl)-methanone hydrochloride; (1H-imidazol-1-yl)(4-(3-phenoxybenzyl)piperazin-1-yl)methanone; (1H-imidazol-1-yl)(4-(4-phenoxy-benzyl)-piperazin-1-yl)-methanone hydrochloride; (3H-[1,2,3]triazol[4,5-b]pyridin-3-yl)(4-(3-phenoxybenzyl)-piperazin-1-yl)-methanone; (4-(bis(benzo[d][1,3]dioxol-5-yl)(hydroxy)methyl)-piperidin-1-yl)(1H-1,2,4-triazol-1-yl)methanone; (4-benzhydrylpiperazin-1-yl)(4-phenyl-1H-imidazol-1-yl)methanone (62% activity remaining at 0.01 mM); (4-phenylpiperazin-1-yl)(1H-1,2,4-triazol-1-yl)methanone; 1,1,1,3,3,3-hexafluoropropan-2-yl 4-(3-phenoxybenzyl)piperazine-1-carboxylate; 1-[4-[bis(1,3-benzodioxol-5-yl)(hydroxy)methyl]piperidin-1-yl]-3,3,3-trifluoro-2-(trifluoromethyl)propan-1-one; 1H-benzotriazol-1-yl[4-(diphenylmethyl)piperazin-1-yl]methanone; 2,2,2-trichloroethyl 4-(bis(benzo[d][1,3]dioxol-5-yl)(hydroxy)methyl)piperidine-1-carboxylate; 2H-benzotriazol-2-yl(4-phenylpiperazin-1-yl)methanone; 2H-benzotriazol-2-yl[4-(diphenylmethyl)piperazin-1-yl]methanone; 4-(3-phenoxybenzyl)-N-(4-methoxyphenyl)piperazine-1-carboxamide; 4-(3-phenoxybenzyl)-N-(4-nitrophenyl)piperazine-1-carboxamide; 4-(3-phenoxybenzyl)-N-phenylpiperazine-1-carboxamide; 4-benzhydryl-N-(4-(trifluoromethyl)phenyl)piperazine-1-carboxamide (86% activity remaining at 0.01 mM); 4-benzhydryl-N-(4-butylphenyl)piperazine-1-carboxamide (84% activity remaining at 0.01 mM); 4-benzhydryl-N-(4-methoxyphenyl)piperazine-1-carboxamide (89% activity remaining at 0.01 mM); 4-benzhydryl-N-(4-nitrophenyl)piperazine-1-carboxamide (84% activity remaining at 0.01 mM); 4-benzhydryl-N-(pyridin-2-yl)piperazine-1-carboxamide (87% activity remaining at 0.01 mM); 4-benzhydryl-N-(pyridin-3-yl)piperazine-1-carboxamide (87% activity remaining at 0.01 mM); 4-benzhydryl-N-phenylpiperazine-1-carboxamide (88% activity remaining at 0.01 mM); 4-nitrophenyl 4-(3-phenoxybenzyl)piperazine-1-carboxylate; 4-nitrophenyl 4-(diphenylmethyl)piperazine-1-carboxylate; 4-nitrophenyl 4-[bis(1,3-benzodioxol-5-yl)(hydroxy)methyl]piperidine-1-carboxylate; 4-nitrophenyl 4-[bis(4-fluorophenyl)methyl]piperazine-1-carboxylate; 4-nitrophenyl-4-(4-phenoxy-benzyl)-piperazine-1-carboxylate; 4-nitrophenyl-4-(bis(benzo[d][1,3]dioxol-5-yl)methyl)piperidine-1-carboxylate; 4-[4-(2,4-difluorophenyl)-1,3-thiazol-2-yl]-N-(3,4-dimethyl-1,2-oxazol-5-yl)piperazine-1-carboxamide; benzyl 4-(dibenzo[d][1,3]dioxol-5-yl(hydroxy)methyl)-piperidine-1-carboxylate; ethyl 4-(1H-1,2,4-triazol-1-ylcarbonyl)piperazine-1-carboxylate; ethyl 4-(3H-[1,2,3]triazolo[4,5-b]pyridin-3-ylcarbonyl)piperazine-1-carboxylate; piperazine and piperidine carboxamides and carbamates as enzyme inhibitors, molecular modeling, overview. Diverse leaving groups are tolerated for FAAH inhibitors; N-(pyridin-3-yl)-4-(3-[[5-(trifluoromethyl)pyridin-2-yl]oxy]benzyl)piperidine-1-carboxamide; N-phenyl-4-(3-phenyl-4,5-dihydro-1,2,4-thiadiazol-5-yl)piperazine-1-carboxamide; [4-(3-phenoxybenzyl)piperazin-1-yl](1H-1,2,4-triazol-1-yl)methanone; [4-(diphenylmethyl)piperazin-1-yl](1H-1,2,4-triazol-1-yl)methanone; [4-(diphenylmethyl)piperazin-1-yl](1H-imidazol-1-yl)methanone; [4-[bis(1,3-benzodioxol-5-yl)methyl]piperidin-1-yl](1H-1,2,4-triazol-1-yl)methanone; [4-[bis(4-fluorophenyl)methyl]piperazin-1-yl](1H-1,2,4-triazol-1-yl)methanone
IC50: 0.00000163 mM for 4-nitrophenyl-4-(4-phenoxy-benzyl)-piperazine-1-carboxylate (pH and temperature not specified in the publication); 0.00000175 mM for 4-(3-phenoxybenzyl)-N-(4-methoxyphenyl)piperazine-1-carboxamide (pH and temperature not specified in the publication); 0.00000188 mM for 1,1,1,3,3,3-hexafluoropropan-2-yl 4-(3-phenoxybenzyl)piperazine-1-carboxylate (pH and temperature not specified in the publication); 0.00000199 mM for 4-(3-phenoxybenzyl)-N-(4-nitrophenyl)piperazine-1-carboxamide (pH and temperature not specified in the publication); 0.0000034 mM for (1H-imidazol-1-yl)(4-(4-phenoxy-benzyl)-piperazin-1-yl)-methanone hydrochloride (pH and temperature not specified in the publication); 0.000015 mM for (1H-imidazol-1-yl)(4-(3-phenoxybenzyl)piperazin-1-yl)methanone (pH and temperature not specified in the publication); 0.000023 mM for (3H-[1,2,3]triazol[4,5-b]pyridin-3-yl)(4-(3-phenoxybenzyl)-piperazin-1-yl)-methanone (pH and temperature not specified in the publication); 0.000089 mM for (1H-benzo[d][1,2,3]triazol-1-yl)(4-(3-phenoxybenzyl)-piperazin-1-yl)-methanone (pH and temperature not specified in the publication); 0.000708 mM for (1H-benzo[d][1,2,3]triazol-1-yl)(4-(4-phenoxybenzyl)-piperazin-1-yl)-methanone hydrochloride (pH and temperature not specified in the publication); 0.00162 mM for (4-(bis(benzo[d][1,3]dioxol-5-yl)(hydroxy)methyl)-piperidin-1-yl)(1H-1,2,4-triazol-1-yl)methanone (pH and temperature not specified in the publication); 0.00194 mM for 4-nitrophenyl-4-(bis(benzo[d][1,3]dioxol-5-yl)methyl)piperidine-1-carboxylate (pH and temperature not specified in the publication); 0.00195 mM for benzyl 4-(dibenzo[d][1,3]dioxol-5-yl(hydroxy)methyl)-piperidine-1-carboxylate (pH and temperature not specified in the publication); 0.00196 mM for 2,2,2-trichloroethyl 4-(bis(benzo[d][1,3]dioxol-5-yl)(hydroxy)methyl)piperidine-1-carboxylate (pH and temperature not specified in the publication); 0.00302 mM for 4-(3-phenoxybenzyl)-N-phenylpiperazine-1-carboxamide (pH and temperature not specified in the publication)
Function: metabolism (fatty acid amide hydrolase (FAAH) and monoacylglycerol lipase (MAGL) are key hydrolytic enzymes of the endocannabinoid system)
Cloning: transient expression of the enzyme in COS7 cells
Names used: FAAH

Colombano, G.; Albani, C.; Ottonello, G.; Ribeiro, A.; Scarpelli, R.; Tarozzo, G.; Daglian, J.; Jung, K.M.; Piomelli, D.; Bandiera, T. O-(triazolyl)methyl carbamates as a novel and potent class of fatty acid amide hydrolase (FAAH) inhibitors (2015), ChemMedChem, 10, 380-395.
Organisms: Homo sapiens, Rattus norvegicus, Rattus norvegicus SpragueDawley
Protein: FAAH (O00519) [Homo sapiens]; Faah (P97612) [Rattus norvegicus, Rattus norvegicus SpragueDawley]
Natural substrates and products: anandamide + H2O -> ethanolamine + arachidonic acid [Rattus norvegicus, Homo sapiens, Rattus norvegicus SpragueDawley]; N-arachidonoylethanolamine + H2O -> arachidonic acid + ethanolamine [Rattus norvegicus, Rattus norvegicus SpragueDawley]
Inhibitors (-): (1-benzhydryltriazol-4-yl)methyl N-cyclohexylcarbamate (73% inhibition at 0.1 mM) [Homo sapiens]; (1-benzyltriazol-4-yl)methyl N-cyclohexylcarbamate [Homo sapiens]; (1-phenethyltriazol-4-yl)methyl N-cyclohexylcarbamate [Homo sapiens]; (1-phenyltriazol-4-yl)methyl N-cyclohexylcarbamate [Homo sapiens]; (3-phenylphenyl)methyl N-cyclohexylcarbamate (65% inhibition at 0.1 mM) [Homo sapiens]; (benzyl-1,2,4-triazol-3-yl)methyl N-cyclohexylcarbamate [Homo sapiens]; 1-(1-phenyl-1,2,4-triazol-3-yl)methyl N-cyclohexylcarbamate (70% inhibition at 0.1 mM) [Homo sapiens]; 2-(1-benzyltriazol-4-yl)ethyl N-cyclohexylcarbamate [Homo sapiens]; 2-(1-phenyltriazol-4-yl)ethyl N-cyclohexylcarbamate [Homo sapiens]; 3'-carbamoylbiphenyl-3-yl cyclohexylcarbamate (exerts a combination of anxiolytic-like, anti-depressant-like, and analgesic effects, due to its ability to inhibit FAAH activity in the CNS and peripheral tissues. Covalent enzyme binding at Ser241 leading to irreversible inhibition, the attack at the carbonyl group by Ser 241 leads to the formation of carbamoylated, catalytically inactive FAAH and releasing the O-biphenyl moiety as the leaving group) [Homo sapiens]; 3'-carbamoylbiphenyl-3-yl cyclohexylcarbamate (covalent enzyme binding at Ser241 leading to irreversible inhibition, the attack at the carbonyl group by Ser 241 leads to the formation of carbamoylated, catalytically inactive FAAH and releasing the O-biphenyl moiety as the leaving group) [Rattus norvegicus]; 6-hydroxybiphenyl-3-yl cyclohexylcarbamate [Homo sapiens, Rattus norvegicus]; biphenyl-3-yl cyclohexylcarbamate [Homo sapiens, Rattus norvegicus]; O-(triazolyl)methyl carbamates as potent fatty acid amide hydrolase inhibitors, overview [Homo sapiens]; O-(triazolyl)methyl carbamates as potent fatty acid amide hydrolase inhibitors, overview. These compounds show improved stability in rat plasma and kinetic solubility in buffer with respect to the lead compound O-(1,2,3-triazol-4-yl)methyl carbamate [Rattus norvegicus]; [1-(2-naphthylmethyl)triazol-4-yl]methyl N-cyclohexylcarbamate [Homo sapiens]; [1-(m-tolylmethyl)triazol-4-yl]methyl N-cyclohexylcarbamate [Homo sapiens]; [1-(o-tolylmethyl)triazol-4-yl]methyl N-cyclohexylcarbamate [Homo sapiens]; [1-(p-tolylmethyl)triazol-4-yl]methyl N-cyclohexylcarbamate [Homo sapiens]; [1-[(2,6-difluorophenyl)methyl]triazol-4-yl]methyl N-cyclohexylcarbamate [Homo sapiens, Rattus norvegicus]; [1-[(2-chlorophenyl)methyl]triazol-4-yl]methyl N-cyclohexylcarbamate [Homo sapiens, Rattus norvegicus]; [1-[(2-cyanophenyl)methyl]triazol-4-yl]methyl N-cyclohexylcarbamate [Homo sapiens]; [1-[(2-fluoro-3-methoxy-phenyl)methyl]triazol-4-yl]methyl N-cyclohexylcarbamate [Homo sapiens]; [1-[(2-fluorophenyl)methyl]triazol-4-yl]methyl N-cyclohexylcarbamate [Homo sapiens, Rattus norvegicus]; [1-[(2-methoxyphenyl)methyl]triazol-4-yl]methyl N-cyclohexylcarbamate [Homo sapiens, Rattus norvegicus]; [1-[(2-methoxyphenyl)methyl]triazol-4-yl]methyl N-[[1-[(2-methoxyphenyl)methyl]triazol-4-yl]methyl]carbamate [Homo sapiens]; [1-[(2-methoxyphenyl)methyl]triazol-4-yl]methyl N-[[1-[(3-methoxyphenyl)methyl]triazol-4-yl]methyl]carbamate [Homo sapiens, Rattus norvegicus]; [1-[(2-methoxyphenyl)methyl]triazol-4-yl]methyl N-[[1-[(4-methoxyphenyl)methyl]triazol-4-yl]methyl]carbamate [Homo sapiens, Rattus norvegicus]; [1-[(3,5-difluorophenyl)methyl]triazol-4-yl]methyl N-cyclohexylcarbamate [Homo sapiens, Rattus norvegicus]; [1-[(3,5-dimethoxyphenyl)methyl]triazol-4-yl]methyl N-cyclohexylcarbamate [Homo sapiens, Rattus norvegicus]; [1-[(3-chlorophenyl)methyl]triazol-4-yl]methyl N-cyclohexylcarbamate [Homo sapiens, Rattus norvegicus]; [1-[(3-cyanophenyl)methyl]triazol-4-yl]methyl N-cyclohexylcarbamate [Homo sapiens]; [1-[(3-fluorophenyl)methyl]triazol-4-yl]methyl N-cyclohexylcarbamate [Homo sapiens, Rattus norvegicus]; [1-[(3-methoxyphenyl)methyl]triazol-4-yl]methyl N-cyclohexylcarbamate [Homo sapiens, Rattus norvegicus]; [1-[(3-methoxyphenyl)methyl]triazol-4-yl]methyl N-[[1-[(2-methoxyphenyl)methyl]triazol-4-yl]methyl]carbamate [Homo sapiens, Rattus norvegicus]
Inhibitors (-): [1-[(3-methoxyphenyl)methyl]triazol-4-yl]methyl N-[[1-[(3-methoxyphenyl)methyl]triazol-4-yl]methyl]carbamate [Homo sapiens, Rattus norvegicus]; [1-[(3-methoxyphenyl)methyl]triazol-4-yl]methyl N-[[1-[(4-methoxyphenyl)methyl]triazol-4-yl]methyl]carbamate [Homo sapiens, Rattus norvegicus]; [1-[(4-chlorophenyl)methyl]triazol-4-yl]methyl N-cyclohexylcarbamate [Homo sapiens]; [1-[(4-cyanophenyl)methyl]triazol-4-yl]methyl N-cyclohexylcarbamate [Homo sapiens]; [1-[(4-fluorophenyl)methyl]triazol-4-yl]methyl N-cyclohexylcarbamate [Homo sapiens]; [1-[(4-methoxyphenyl)methyl]triazol-4-yl]methyl N-cyclohexylcarbamate [Homo sapiens]
IC50: 0.0000014 mM for [1-[(2-methoxyphenyl)methyl]triazol-4-yl]methyl N-cyclohexylcarbamate (pH 7.4, 37°C) [Rattus norvegicus, Homo sapiens]; 0.0000032 mM for [1-[(2-methoxyphenyl)methyl]triazol-4-yl]methyl N-[[1-[(3-methoxyphenyl)methyl]triazol-4-yl]methyl]carbamate (pH 7.4, 37°C) [Rattus norvegicus, Homo sapiens]; 0.0000036 mM for [1-[(3,5-dimethoxyphenyl)methyl]triazol-4-yl]methyl N-cyclohexylcarbamate (pH 7.4, 37°C) [Homo sapiens]; 0.0000039 mM for [1-[(3-methoxyphenyl)methyl]triazol-4-yl]methyl N-[[1-[(3-methoxyphenyl)methyl]triazol-4-yl]methyl]carbamate (pH 7.4, 37°C) [Rattus norvegicus, Homo sapiens]; 0.0000057 mM for biphenyl-3-yl cyclohexylcarbamate (pH 7.4, 37°C) [Rattus norvegicus]; 0.0000058 mM for [1-[(3-methoxyphenyl)methyl]triazol-4-yl]methyl N-[[1-[(4-methoxyphenyl)methyl]triazol-4-yl]methyl]carbamate (pH 7.4, 37°C) [Rattus norvegicus, Homo sapiens]; 0.0000062 mM for [1-[(2-chlorophenyl)methyl]triazol-4-yl]methyl N-cyclohexylcarbamate (pH 7.4, 37°C) [Rattus norvegicus, Homo sapiens]; 0.0000076 mM for [1-[(2-methoxyphenyl)methyl]triazol-4-yl]methyl N-[[1-[(4-methoxyphenyl)methyl]triazol-4-yl]methyl]carbamate (pH 7.4, 37°C) [Rattus norvegicus, Homo sapiens]; 0.0000098 mM for [1-[(3-methoxyphenyl)methyl]triazol-4-yl]methyl N-[[1-[(2-methoxyphenyl)methyl]triazol-4-yl]methyl]carbamate (pH 7.4, 37°C) [Rattus norvegicus, Homo sapiens]; 0.0000099 mM for [1-[(2-fluorophenyl)methyl]triazol-4-yl]methyl N-cyclohexylcarbamate (pH 7.4, 37°C) [Rattus norvegicus, Homo sapiens]; 0.0000104 mM for [1-[(3,5-difluorophenyl)methyl]triazol-4-yl]methyl N-cyclohexylcarbamate (pH 7.4, 37°C) [Rattus norvegicus, Homo sapiens]; 0.0000105 mM for [1-[(3,5-dimethoxyphenyl)methyl]triazol-4-yl]methyl N-cyclohexylcarbamate (pH 7.4, 37°C) [Rattus norvegicus]; 0.0000118 mM for [1-[(3-methoxyphenyl)methyl]triazol-4-yl]methyl N-cyclohexylcarbamate (pH 7.4, 37°C) [Rattus norvegicus, Homo sapiens]; 0.0000119 mM for [1-[(2,6-difluorophenyl)methyl]triazol-4-yl]methyl N-cyclohexylcarbamate (pH 7.4, 37°C) [Rattus norvegicus, Homo sapiens]; 0.0000121 mM for [1-[(3-fluorophenyl)methyl]triazol-4-yl]methyl N-cyclohexylcarbamate (pH 7.4, 37°C) [Rattus norvegicus, Homo sapiens]; 0.0000132 mM for [1-[(3-chlorophenyl)methyl]triazol-4-yl]methyl N-cyclohexylcarbamate (pH 7.4, 37°C) [Rattus norvegicus, Homo sapiens]; 0.0000195 mM for [1-[(2-cyanophenyl)methyl]triazol-4-yl]methyl N-cyclohexylcarbamate (pH 7.4, 37°C) [Homo sapiens]; 0.0000215 mM for [1-(o-tolylmethyl)triazol-4-yl]methyl N-cyclohexylcarbamate (pH 7.4, 37°C) [Homo sapiens]; 0.0000215 mM for [1-[(3-cyanophenyl)methyl]triazol-4-yl]methyl N-cyclohexylcarbamate (pH 7.4, 37°C) [Homo sapiens]; 0.0000245 mM for [1-(m-tolylmethyl)triazol-4-yl]methyl N-cyclohexylcarbamate (pH 7.4, 37°C) [Homo sapiens]; 0.0000446 mM for [1-[(2-fluoro-3-methoxy-phenyl)methyl]triazol-4-yl]methyl N-cyclohexylcarbamate (pH 7.4, 37°C) [Homo sapiens]; 0.0000955 mM for [1-[(4-fluorophenyl)methyl]triazol-4-yl]methyl N-cyclohexylcarbamate (pH 7.4, 37°C) [Homo sapiens]; 0.000154 mM for [1-[(2-methoxyphenyl)methyl]triazol-4-yl]methyl N-[[1-[(2-methoxyphenyl)methyl]triazol-4-yl]methyl]carbamate (pH 7.4, 37°C) [Homo sapiens]; 0.000215 mM for [1-[(4-chlorophenyl)methyl]triazol-4-yl]methyl N-cyclohexylcarbamate (pH 7.4, 37°C) [Homo sapiens]; 0.0005 mM for [1-(p-tolylmethyl)triazol-4-yl]methyl N-cyclohexylcarbamate (pH 7.4, 37°C) [Homo sapiens]; 0.000627 mM for [1-[(4-methoxyphenyl)methyl]triazol-4-yl]methyl N-cyclohexylcarbamate (pH 7.4, 37°C) [Homo sapiens]; 0.002 mM for [1-(2-naphthylmethyl)triazol-4-yl]methyl N-cyclohexylcarbamate (pH 7.4, 37°C) [Homo sapiens]; 0.002282 mM for [1-[(4-cyanophenyl)methyl]triazol-4-yl]methyl N-cyclohexylcarbamate (pH 7.4, 37°C) [Homo sapiens]
Function: the active site of FAAH is characterized by an atypical catalytic triad, consisting of Ser241-Ser217-Ly142, which is capable of hydrolyzing amide and ester bonds at similar rates [Rattus norvegicus, Homo sapiens]
Localisation: membrane (bound) [Rattus norvegicus, Homo sapiens]
Source tissue: brain [Rattus norvegicus, Homo sapiens]; liver [Homo sapiens]
pH optimum: 7.4 (assay at) [Rattus norvegicus]
Temperature optimum: 37 °C (assay at) [Rattus norvegicus]
Cloning: recombinant expression of FAAH-1 in HEK-293 cells [Homo sapiens]
Purification: recombinant FAAH-1 partially from HEK-293 cells by membrane preparation [Homo sapiens]
Names used: FAAH [Rattus norvegicus, Homo sapiens]; FAAH-1 [Homo sapiens]